Relations of Homo sapiens ZNF726 in Comparative Toxicogenomics Database, through Pathway Commons

ZNF726 is affected by O-methyleugenol [PMID 32234424]; acrylamide [PMID 32763439]; dioxygen [PMID 26516004]; potassium chromate [PMID 22714537]; sodium arsenite [PMID 34032870].